Model of the control mechanisms acting on the transcriptional control of GNC and GNL
Convergence of auxin and gibberellin signaling on the regulation of the GATA transcription factors GNC and GNL in Arabidopsis thaliana. René Richter, et al. Proc Natl Acad Sci U S A. 2013 Aug 6;110(32):13192-13197. PMC3740866, F6

Model of the control mechanisms acting on the transcriptional control of GNC and GNL. GNC and GNL expression is repressed by ARF2 (red) and ARF7 (blue). In addition, the abundance of their transcripts is under the direct repression control of the GA signaling cascade and the PIF repressors as well as indirect GA control by the stabilization of ARF2 (green). Other genes that are under ARF and PIF control may also be regulated in a manner similar to GNC and GNL. In addition, gene expression events that are under control of the auxin pathway may also be regulated by GA signaling because of the control of ARF2 abundance by GA. The individual pathways are shown in distinct colors.

Candidate Homo sapiens genes, from OCR of the figure and alias matching: ARF4, ARL14, PIF1, DCD, RGN
